STAP2 (signal transducing adaptor family member 2)
Signalling relations curated in SPIKE. Organism: Homo sapiens.

- Interacts with: IKBKB (IP) [PMID 16365431]; STAT5A [PMID 15611091]; STAT5B (IP) [PMID 15611091]